Glycine and Serine Metabolism in Escherichia coli str. K-12 substr. MG1655
Subsystem of Ecoli-GEM, a genome-scale metabolic model of Escherichia coli str. K-12 substr. MG1655. It holds 19 reactions and 22 genes.

1. 4-hydroxy-L-threonine aldolase
   4-Hydroxy-L-threonine <=> Glycolaldehyde + Glycine  (cytosol)
   Genes: ltaE

2. Glycine C-acetyltransferase, EC 2.3.1.29, 2.3.1.37
   Acetyl-CoA + Glycine <=> L-2-Amino-3-oxobutanoate + CoA  (cytosol)
   Genes: kbl

3. 4-Hydroxy-L-threonine kinase, EC 2.7.1
   4-Hydroxy-L-threonine + ATP => ADP + H+ + O-Phospho-4-hydroxy-L-threonine  (cytosol)
   Genes: thrB

4. (S)-alpha-hydroxyglutarate dehydrogenase, EC 1.1.1.272, 1.1.1.399
   (S)-2-Hydroxyglutarate + NAD+ <=> 2-Oxoglutarate + H+ + NADH  (cytosol)
   Genes: serA

5. (R)-alpha-hydroxyglutarate dehydrogenase
   NAD+ + (R)-2-Hydroxyglutarate <=> 2-Oxoglutarate + H+ + NADH  (cytosol)
   Genes: serA

6. D-serine dehydrogenase
   NADP+ + D-Serine <=> 2-Aminomalonate semialdehyde + H+ + NADPH  (cytosol)
   Genes: ydfG

7. L-serine dehydrogenase, EC 1.1.1.276
   NADP+ + L-Serine <=> 2-Aminomalonate semialdehyde + H+ + NADPH  (cytosol)
   Genes: ydfG

8. Glycerate kinase, EC 2.7.1.31, 2.7.1.165
   ATP + (R)-Glycerate => D-Glycerate 2-phosphate + ADP + H+  (cytosol)
   Genes: garK or glxK

9. N-methyltryptophan oxidase, EC 1.5.3.2
   N-Methyltryptophan + H2O + O2 => Formaldehyde + Hydrogen peroxide + L-Tryptophan  (cytosol)
   Genes: solA

10. Phosphoglycerate dehydrogenase, EC 1.1.1.95
   3-Phospho-D-glycerate + NAD+ => 3-Phosphohydroxypyruvate + H+ + NADH  (cytosol)
   Genes: serA

11. Phosphoserine transaminase, EC 2.6.1.52
   3-Phosphohydroxypyruvate + L-Glutamate => 2-Oxoglutarate + O-Phospho-L-serine  (cytosol)
   Genes: serC

12. Phosphoserine phosphatase (L-serine), EC 3.1.3.3
   H2O + O-Phospho-L-serine => Phosphate + L-Serine  (cytosol)
   Genes: serB

13. Glycine hydroxymethyltransferase, reversible, EC 2.1.2.1
   L-Serine + 5,6,7,8-Tetrahydrofolate => Glycine + H2O + 5,10-Methylenetetrahydrofolate  (cytosol)
   Genes: glyA

14. L-serine deaminase, EC 4.3.1.15, 4.3.1.19, 4.3.1.17
   L-Serine => Ammonium + Pyruvate  (cytosol)
   Genes: tdcG or sdaA or sdaB or tnaA or tdcB

15. Phospho-L-serine phosphatase (periplasmic), EC 3.1.3.3
   H2O + O-Phospho-L-serine => Phosphate + L-Serine  (periplasm)
   Genes: aphA or phoA

16. Sarcosine oxidase, EC 1.5.3.1
   H2O + O2 + Sarcosine => Formaldehyde + Glycine + Hydrogen peroxide  (cytosol)
   Genes: solA

17. D-serine deaminase, EC 4.3.1.18
   D-Serine => Ammonium + Pyruvate  (cytosol)
   Genes: dsdA

18. S-2-hydroxyglutarate oxidase
   (S)-2-Hydroxyglutarate + O2 => 2-Oxoglutarate + Hydrogen peroxide  (cytosol)
   Genes: lhgD

19. L-threonine dehydrogenase, EC 1.1.1.103
   NAD+ + L-Threonine => L-2-Amino-3-oxobutanoate + H+ + NADH  (cytosol)
   Genes: tdh or yiaY